ybgTE
Escherichia coli K-12 MG1655, RegulonDB 14.5

Location: 774196-774602, forward strand
Promoter sequences: the transcription start is the capital letter

Genes in order:
1. cydX (b4515): cytochrome bd-I accessory subunit CydX
2. ybgE (b0735): PF09600 family protein YbgE

Transcription units:
- cydX, ybgE. Weak evidence, PMID 14529615.
